MNXR202113: reaction in the MetaNetX namespace

Reaction: 2 S-adenosyl-L-homocysteine (MNXM1102167) + N(6),N(6)-dimethyl-L-lysine (MNXM1370609) + 2 H(+) (MNXM1) = 2 S-adenosyl-L-methionine (MNXM1363767) + L-lysine (MNXM1364268)
Mass and charge balanced.

The same reaction in each source database:
- Rhea 74523: L-lysine + 2 S-adenosyl-L-methionine = N(6),N(6)-dimethyl-L-lysine + 2 S-adenosyl-L-homocysteine + 2 H(+)
